1,2-dioleoyl-sn-glycero-3-phosphoglycerol
Homo sapiens, Comparative Toxicogenomics Database, MeSH C051388

Interactions in context:
- 1,2-dioleoyl-sn-glycero-3-phosphoglycerol inhibits the reaction [[Ascorbic Acid co-treated with Copper Sulfate] results in decreased activity of PON1 protein] (PMID 12871208)
- 1,2-dioleoyl-sn-glycero-3-phosphoglycerol inhibits the reaction [Copper promotes the reaction [Ascorbic Acid results in decreased activity of PON1 protein]] (PMID 15104111)
- [Calcium co-treated with 1,2-dioleoyl-sn-glycero-3-phosphoglycerol] results in increased stability of PON1 protein (PMID 12871208)
